Nucleotide Metabolism in Corynebacterium glutamicum ATCC 13032
Subsystem of iCW773R, a genome-scale metabolic model of Corynebacterium glutamicum ATCC 13032. It holds 1 reaction and 1 gene.
The model file names no subsystems; reactions are grouped by the subsystem or pathway that their identifiers have in BiGG, VMH, KEGG or MetaCyc, so a group may be only a fragment of its pathway.

- ATP + dAMP <-> ADP + dADP in the cytosol. adenylate kinase (EC 2.7.4.3), encoded by CGL_RS02805.